7,8-dihydroneopterin triphosphate biosynthesis in Streptococcus pyogenes serotype M5 (strain Manfredo)

Class: Cofactor biosynthesis

Sub-pathway: 7,8-dihydroneopterin triphosphate from GTP
Step 1 of 1: GTP cyclohydrolase 1, gene folE (SpyM50967), UniProt A2REL9, EC 3.5.4.16
  GTP + H2O = 7,8-dihydroneopterin 3'-triphosphate + formate + H(+) [RHEA:17473]
  Evidence for the pathway: by sequence model
